LINC02228 (Homo sapiens): relations recorded in Comparative Toxicogenomics Database

LINC02228 is affected by sodium arsenite [PMID 29301061].